Reaction catalysed:
- 3-O-[N-acetyl-beta-D-glucosaminyl-(1->3)-N-acetyl-alpha-D-galactosaminyl]-L-seryl-[protein] + UDP-N-acetyl-alpha-D-glucosamine = 3-O-[N-acetyl-beta-D-glucosaminyl-(1->3)-[N-acetyl-beta-D-glucosaminyl-(1->6)]-N-acetyl-alpha-D-galactosaminyl]-L-seryl-[protein] + UDP + H(+)
- a 3-O-[N-acetyl-beta-D-glucosaminyl-(1->3)-N-acetyl-alpha-D-galactosaminyl]-L-threonyl-[protein] + UDP-N-acetyl-alpha-D-glucosamine = 3-O-[N-acetyl-beta-D-glucosaminyl-(1->3)-[N-acetyl-beta-D-glucosaminyl-(1->6)]-N-acetyl-alpha-D-galactosaminyl]-L-threonyl-[protein] + UDP + H(+)
Rhea reactions: 3-O-[N-acetyl-beta-D-glucosaminyl-(1->3)-N-acetyl-alpha-D-galactosaminyl]-L-seryl-[protein] + UDP-N-acetyl-alpha-D-glucosamine = 3-O-[N-acetyl-beta-D-glucosaminyl-(1->3)-[N-acetyl-beta-D-glucosaminyl-(1->6)]-N-acetyl-alpha-D-galactosaminyl]-L-seryl-[protein] + UDP + H(+) (RHEA:56188); a 3-O-[N-acetyl-beta-D-glucosaminyl-(1->3)-N-acetyl-alpha-D-galactosaminyl]-L-threonyl-[protein] + UDP-N-acetyl-alpha-D-glucosamine = 3-O-[N-acetyl-beta-D-glucosaminyl-(1->3)-[N-acetyl-beta-D-glucosaminyl-(1->6)]-N-acetyl-alpha-D-galactosaminyl]-L-threonyl-[protein] + UDP + H(+) (RHEA:56192)
Pathways recorded on its proteins:
- Protein modification; protein glycosylation (13)

Swiss-Prot proteins (13 in 13 organisms):
- Bos grunniens (Wild yak) (Bos mutus grunniens): GCNT3 (Q866Z5)
- Bos taurus (Bovine): GCNT3 (Q7YQE1)
- Bovine herpesvirus 4 (BoHV-4) (Movar virus): Bo17 (Q80RC7)
- Bovine herpesvirus 4 (strain DN-599) (BoHV-4) (Movar virus): Bo17 (Q99CW3)
- Bovine herpesvirus 4 (strain LVR140) (BoHV-4) (Movar virus): Bo17 (Q805R1)
- Bovine herpesvirus 4 (strain V. test) (BoHV-4) (Movar virus): Bo17 (Q9IZK2)
- Bubalus bubalis (Domestic water buffalo): GCNT3 (Q1M0V6)
- Homo sapiens (Human): GCNT3 (O95395)
- Mus musculus (Mouse): Gcnt3 (Q5JCT0)
- Ovis aries (Sheep): GCNT3 (Q866Z6)
- Rattus norvegicus (Rat): Gcnt3 (Q8CH87)
- Syncerus caffer (African buffalo): GCNT3 (Q866Z4)
- Xenopus laevis (African clawed frog): gcnt3 (Q5U258)

This is EC 2.4.1.148, acetylgalactosaminyl-O-glycosyl-glycoprotein beta-1,6-N-acetylglucosaminyltransferase.
Other names: core 6beta-GalNAc-transferase B; O-glycosyl-oligosaccharide-glycoprotein N-acetylglucosaminyltransferase IV
Class: Transferases (EC 2.-.-.-) > Glycosyltransferases (EC 2.4.-.-) > Hexosyltransferases (EC 2.4.1.-)
Comments:
- cf. EC 2.4.1.102, EC 2.4.1.146 and EC 2.4.1.147.
